MNXR108073: 2-hydroxycyclohexan-1-one,NADPH:oxygen 2-oxidoreductase (1,2-lactonizing)

Reaction: 2-hydroxycyclohexan-1-one (MNXM1523) + H(+) (MNXM1) + O2 (MNXM735438) + NADPH (MNXM738702) = 6-hydroxyhexan-6-olide (MNXM2624) + NADP(+) (MNXM5) + H2O (WATER)
Mass and charge balanced.
EC numbers: 1.14.13.66 (2-hydroxycyclohexanone 2-monooxygenase)

The same reaction in each source database:
- KEGG R03281 (2-hydroxycyclohexan-1-one,NADPH:oxygen 2-oxidoreductase (1,2-lactonizing)): 2-Hydroxycyclohexan-1-one + Oxygen + NADPH + H+ <=> 6-Hydroxyhexan-6-olide + NADP+ + H2O
- MetaCyc 1.14.13.66-RXN: 2-hydroxycyclohexan-1-one + dioxygen + NADPH + H+ => 6-hydroxyhexan-6-olide + H2O + NADP+
- Rhea 10648: 2-hydroxycyclohexan-1-one + NADPH + O2 + H(+) = 6-hydroxyhexan-6-olide + NADP(+) + H2O
- ModelSEED rxn02349 (2-hydroxycyclohexan-1-one,NADPH:oxygen 2-oxidoreductase (1,2-lactonizing); (1,2-lactonizing); 2-hydroxycyclohexan-1-one,NADPH:oxygen 2-oxidoreductase; 2-hydroxycyclohexanone 2-monooxygenase; R03281): NADPH + O2 + H+ + 2-Hydroxycyclohexan-1-one = H2O + NADP + 6-Hydroxyhexan-6-olide
